Organism: Homo sapiens
Source: CORUM
Cell line: in vitro
Purification: gst pull down
Reference: PMID 42593

Subunits (2):
- HMGA1 (high mobility group AT-hook 1): High mobility group protein HMG-I/HMG-Y
- MAFA (MAF bZIP transcription factor A): Transcription factor MafA

Complex: HMGA1-MAFA complex
The high-mobility group AT-hook 1 (HMGA1) protein is a nuclear architectural factor that can organize chromatin structures. HMGA1 physically interacts with PDX-1 and MafA, two critical transcription factors for insulin gene expression and beta-cell function, both in vitro and in vivo. Overexpression of HMGA1 significantly improves the transactivating activity of PDX-1 and MafA on human and mouse insulin promoters, while HMGA1 knockdown considerably decreased this transactivating activity. HMGA1, by regulating PDX-1- and MafA-induced transactivation of the INS gene promoter, plays a critical role in pancreatic beta-cell function and insulin production (PMID: 25628604).
Functions: glucose homeostasis
